MNXR112997: N-hydroxy-L-phenylalanine,NADPH:oxygen oxidoreductase (N-hydroxylating)

Reaction: N,N-dihydroxy-L-phenylalanine + [Oxidized NADPH---hemoprotein reductase] + H2O = N-hydroxy-L-phenylalanine + [Reduced NADPH---hemoprotein reductase] + O2
Not balanced or not checked.
Compounds:
- N,N-dihydroxy-L-phenylalanine (MNXM2695; chebi:58727), C9H10NO4, charge -1, SMILES O=C([O-])[C@H](CC1=CC=CC=C1)N(O)O
- [Oxidized NADPH---hemoprotein reductase] (MNXM729103; keggC:C03161)
- H2O (WATER; mnx:WATER), H2O, charge 0, SMILES [H]O[H]
- N-hydroxy-L-phenylalanine (MNXM2702; chebi:58726), C9H10NO3, charge -1, SMILES O=C([O-])[C@H](CC1=CC=CC=C1)NO
- [Reduced NADPH---hemoprotein reductase] (MNXM728239; keggC:C03024)
- O2 (MNXM735438; chebi:15379), O2, charge 0, SMILES O=O
EC numbers: 1.14.14.40 (phenylalanine N-monooxygenase)

The same reaction in each source database:
- KEGG R09580 (N-hydroxy-L-phenylalanine,NADPH:oxygen oxidoreductase (N-hydroxylating)): N-Hydroxy-L-phenylalanine + Oxygen + [Reduced NADPH---hemoprotein reductase] <=> N,N-Dihydroxy-L-phenylalanine + [Oxidized NADPH---hemoprotein reductase] + H2O
